Organism: Arabidopsis thaliana
EC: 4.2.1.3

Function
Catalyzes the isomerization of citrate to isocitrate via cis-aconitate.

Reactions catalysed
Citric acid => Water + cis-Aconitic acid
cis-Aconitic acid => Water + Isocitric acid

Enzyme or complex: Aconitate hydratase 1 (ACO1, UniProt Q42560)